Organism: Homo sapiens
Assembly: Heterotrimer

Components:
1. EIF4G3 (Eukaryotic translation initiation factor 4 gamma 3, UniProt O43432), 1 copy
2. EIF4E (Eukaryotic translation initiation factor 4E, UniProt P06730), 1 copy
3. EIF4A1 (Eukaryotic initiation factor 4A-I, UniProt P60842), 1 copy

EC: 3.6.4.13
Evidence: biological system reconstruction evidence based on inference from background scientific knowledge used in manual assertion (ECO:0005547)
References: PMID 19239892, PMID 29169064

Complex: Eukaryotic translation initiation factor 4F, EIF4A1 and EIF4G3 variant
Complex Portal accession: CPX-5635
Also called: eIF4F; Eukarytoic initiation factor eIF4F

Eukaryotic translation initiation factor 4F (eIF4F) consists of three subunits, eIF4A, eIF4E, and eIF4G. Cap-dependent translation initiation commences with the binding of the cap structure (m7GTP) found at the 5 prime end of mRNA to eIF4E subunit. The eIF4F complex then loads mRNAs onto the 40S ribosomal subunit together with eIF3. Subunit eIF4A is an ATP-dependent RNA helicase involved in cap recognition and is required for mRNA binding to ribosome. eIF4G subunit serves as a scaffold for eIF4A and eIF4E subunits.

Properties: eIF4F complex assembly is partly coordinated by mTORC1 (CPX-503).

Gene Ontology: eukaryotic translation initiation factor 4F complex (GO:0016281); translation initiation factor activity (GO:0003743); translational initiation (GO:0006413)